Ortholog: solute carrier family 35 (probable UDP-sugar transporter), member A4
KEGG ortholog K15273
Symbol: SLC35A4

[Functional classification]
KEGG Orthology (KO) > Brite Hierarchies > Protein families: signaling and cellular processes > Transporters
Transporters > Solute carrier family (SLC) > SLC35: Nucleoside-sugar transporter

[Genes in model organisms]
Homo sapiens (human): SLC35A4
Mus musculus (house mouse): Slc35a4
Rattus norvegicus (rat): Slc35a4
Danio rerio (zebrafish): slc35a4

[Cross-references]
GO: 0005351 0005338
TC: 2.A.7.12

[References]
Ishida N and Kawakita M. Molecular physiology and pathology of the nucleotide sugar transporter family (SLC35). Pflugers Arch 447:768-75 (2004) doi:10.1007/s00424-003-1093-0
